histidine biosynthesis (PW000810)

Organism: Escherichia coli K-12 MG1655
Source: ECMDB

Reactions of these enzymes among the pathway's metabolites:
1. Phosphoribosyl pyrophosphate + Hydrogen ion => Pyrophosphate + Phosphoribosyl-ATP; enzyme: ATP phosphoribosyltransferase (hisG)
2. Phosphoribosyl-ATP + Water => Hydrogen ion + Pyrophosphate + Phosphoribosyl-AMP; enzyme: Histidine biosynthesis bifunctional protein hisIE (hisI)
3. D-Erythro-imidazole-glycerol-phosphate => Water + Imidazole acetol-phosphate; enzyme: Histidine biosynthesis bifunctional protein hisB (hisB)
4. L-histidinol-phosphate + Water => Phosphate + L-Histidinol; enzyme: Histidine biosynthesis bifunctional protein hisB (hisB)

Proteins:
1-(5-phosphoribosyl)-5-[(5-phosphoribosylamino)methylideneamino] imidazole-4-carboxamide isomerase (hisA, b2024, P10371); ATP phosphoribosyltransferase (hisG, b2019, P60757); Histidine biosynthesis bifunctional protein hisB (hisB, b2022, P06987); Histidine biosynthesis bifunctional protein hisIE (hisI, b2026, P06989); Histidinol dehydrogenase (hisD, b2020, P06988); Histidinol-phosphate aminotransferase (hisC, b2021, P06986); Imidazole glycerol phosphate synthase subunit hisF (hisF, b2025, P60664); Imidazole glycerol phosphate synthase subunit hisH (hisH, b2023, P60595)

Metabolites:
5-Amino-4-imidazolecarboxyamide; AICAR; D-Erythro-imidazole-glycerol-phosphate; Hydrogen ion; Imidazole acetol-phosphate; L-Glutamate; L-Glutamine; L-Histidine; L-Histidinol; L-histidinol-phosphate; NAD; NADH; Oxoglutaric acid; Phosphate; Phosphoribosyl pyrophosphate; Phosphoribosyl-AMP; Phosphoribosyl-ATP; PhosphoribosylformiminoAICAR-phosphate; Phosphoribulosylformimino-AICAR-P; Pyrophosphate; Water